Cefazolin
Mus musculus, Comparative Toxicogenomics Database, MeSH D002437

Cefazolin results in increased expression of mRNA:
- Gsr (PMID 32196862)

Interactions in context:
- Cefazolin results in increased expression of and results in decreased activity of GSR protein (PMID 32196862)

Effects on cell and tissue processes:
- Cefazolin affects glutathione biosynthetic process, in Liver (PMID 32196862)
- [Cefazolin affects glutathione biosynthetic process] which results in decreased abundance of Glutathione, in Liver (PMID 32196862)
